Relations of Homo sapiens LINC00892 in Comparative Toxicogenomics Database, through Pathway Commons

LINC00892 is affected by cadmium atom [PMID 31738976]; diuron [PMID 35967413]; sodium arsenite [PMID 25879800, 34032870].